MNXR132925: alcohol dehydrogenase (NADP(+))

Reaction: D-ribose + H(+) + NADPH = ribitol + NADP(+)
Mass and charge balanced.
EC numbers: 1.1.1; 1.1.1.2 (alcohol dehydrogenase (NADP(+))); 1.1.1.21 (aldose reductase); 1.1.1.72 (glycerol dehydrogenase (NADP(+)))

The same reaction in each source database:
- SABIO-RK 6752: H+ + NADPH + D-Ribose = NADP+ + Ribitol
